Pathway figure: MEF2C Haploinsufficiency features consistent hyperkinesis, variable epilepsy, and has a role in dorsal and ventral neuronal developmental pathways
Paper: MEF2C Haploinsufficiency features consistent hyperkinesis, variable epilepsy, and has a role in dorsal and ventral neuronal developmental pathways. Alex R. Paciorkowski, et al. Neurogenetics. ;14(2):99-111. PMC3773516, F6
Possible Homo sapiens genes, matched automatically to the figure's text: DLX2, DLX1, ARX, MEF2C, TBR1, SOX5, ZEB2, MECP2, CREB1, MIR132, FMR1

Caption: Summary of the published data showing gene regulatory relationships for Mef2c in the Dlx1/2–Arx pathway in GABAergic inter-neurons [, ] (a), the Tbr1 cortical neuron developmental pathway [] (b), Mecp2-associated pathways [] (c), and reported MEF2C interactions with CDKL5 and MECP2 [], as well as interactions with FMR1 during synaptic development [] (d)
